ap1m2 (ZFIN:ZDB-GENE-041114-20)
Organism: Danio rerio
Type: Gene Ontology causal activity model

Annotated activities:
- ap1m2 acts causally upstream of or within post-Golgi vesicle-mediated transport [PMID 20652956]
- ap1m2 acts causally upstream of or within animal organ morphogenesis [PMID 20652956]
- ap1m2 acts causally upstream of or within digestive tract development [PMID 24123392]
- ap1m2 acts causally upstream of or within kidney development [PMID 24123392]
- ap1m2 acts causally upstream of or within brain development [PMID 24123392]